Reduced, PTGS1 function leads to Reduced, platelet aggregation
Key event relationship 1532, AOP-Wiki
Upstream event: Reduced, PTGS1 function
Downstream event: Reduced, platelet aggregation

Part of:
- NSAID induced PTGS1 inactivation to gastric ulcer (AOP 227)